Reaction: cholesterol + (9Z,12Z)-octadecadienoyl-CoA = CoA + cholesteryl (9Z,12Z)-octadecadienoate
Mass and charge balanced.

The same reaction in each source database:
- BiGG: Coenzyme A + Cholesterol-ester-lin = Chsterol c + Linoleic coenzyme A
- MetaCyc: linoleoyl-CoA + cholesterol => cholesteryl linoleate + coenzyme A
- Rhea: (9Z,12Z)-octadecadienoyl-CoA + cholesterol = cholesteryl (9Z,12Z)-octadecadienoate + CoA

Names: EC:2.3.1.26; sterol O-acyltransferase
EC numbers: 2.3.1.26 (sterol O-acyltransferase)
Source identifiers: BiGG r1168, MetaCyc RXN-20223, Rhea 42796
MetaNetX MNXR105441
